Class: protein

Members:
neuropilin 1: NRP1 (neuropilin 1)
plexin D1: PLXND1 (plexin D1)

Target family: Neuropilins and Plexins